# puuAP

Organism: Escherichia coli K-12 MG1655
Source: RegulonDB 14.5
Location: 1357802-1360908, reverse strand
Promoter sequences: the transcription start is the capital letter

Genes in order:
1. puuA (b1297): glutamate-putrescine ligase
2. ymjE (b4742): protein YmjE
3. puuP (b1296): putrescine:H+ symporter PuuP

Transcription units:
- puuA, ymjE, puuP, from promoter puuAp (sigma38), start -60 from puuA, sequence tcatttttgcaaactcaatttaacatttgacaaacatttagtttgcatacagattcgaatGgtggtcattatattttacgc; repressed by ArcA-phosphorylated, FNR, PuuR. Strong evidence, PMID 22522900, 18495664, 32385082.
- ymjE, puuP, from promoter puuPp (sigma54), start -32 from ymjE, sequence gtaatccagacatttcccggatgtcgcgttatggagcgcgggcggcaacgggcttccgttAacgattaagactgtgacgag. Weak evidence.
